A drug

Efficacy:
  Supplement (calcium)

Class:
  Gastrointestinal agent
  DG01980  Calcium

Name of this drug: Anhydrous dibasic calcium phosphate (JP18)
KEGG drug D06437

Classification:
  Anatomical Therapeutic Chemical (ATC) classification > A ALIMENTARY TRACT AND METABOLISM > A12 MINERAL SUPPLEMENTS > A12A CALCIUM > A12AA Calcium > A12AA01 Calcium phosphate
  Classification of Japanese OTC drugs > Nourishing tonics and health supplements > 44 Calcium based drugs
  Risk category of Japanese OTC drugs > Third-class OTC drugs > Inorganic and organic chemicals > Dibasic calcium phosphate
  Drug groups > Gastrointestinal agent > DG01980  Calcium > DG00134  Calcium phosphate
  Drugs listed in the Japanese Pharmacopoeia > Chemicals

Comment:
  ATC code: A12AA01
  Chemical structure group: DG00134
  Product (DG00134): D00937<JP>

Cross-references:
  PubChem: 47208093
